Tcf3: innate immunity interactions
Curated in InnateDB. Organism: Mus musculus.

Tcf3 physically associates with Cr2 promoter (physical association; Cr2 DNA). chromatin immunoprecipitation assay, b cell, spleen, PMID 17140663; chromatin immunoprecipitation assay, splenocyte, spleen, PMID 17513763
Tcf3 physically associates with Fcer2a promoter (physical association; Fcer2a DNA). chromatin immunoprecipitation assay, b cell, spleen, PMID 17140663; chromatin immunoprecipitation assay, splenocyte, spleen, PMID 17513763
Tcf3 physically associates with Trac enhancer (physical association; Trac DNA). chromatin immunoprecipitation assay, thymocyte, PMID 19596981